# ABCC2
Class: transporter
Family: ABCC subfamily
Genes: human ABCC2; mouse Abcc2; rat Abcc2

Ligands:
PAK-104P (inhibitor, inhibition; pKi 5.4; human; PMID 10570049)